2,6-dibromobenzoquinone
Homo sapiens, Comparative Toxicogenomics Database, MeSH C034593

2,6-dibromobenzoquinone results in increased expression of mRNA:
- HMOX1 (PMID 31755747)

Interactions in context:
- ABCC4 protein inhibits the reaction [2,6-dibromobenzoquinone results in increased abundance of Reactive Oxygen Species] (PMID 28885828)
- ABCC4 protein results in decreased susceptibility to 2,6-dibromobenzoquinone (PMID 28885828)
- ABCC4 protein results in increased export of [2,6-dibromobenzoquinone binds to Glutathione] (PMID 28885828)

Effects on cell and tissue processes:
- 2,6-dibromobenzoquinone results in decreased cell population proliferation, in Caco-2 Cells (PMID 26327680)
- 2,6-dibromobenzoquinone results in decreased cell population proliferation, in Urinary Bladder, Cell Line, Tumor (PMID 26327680)
- 2,6-dibromobenzoquinone results in increased negative regulation of glutathione peroxidase activity, in Urinary Bladder, Tumor Cells, Cultured, Cell Line (PMID 24812012)
- 2,6-dibromobenzoquinone results in increased positive regulation of cell death, in Urinary Bladder, Tumor Cells, Cultured, Cell Line (PMID 24812012)
- 2,6-dibromobenzoquinone results in increased positive regulation of cell death, in HEK293 Cells (PMID 28885828)
- ABCC4 protein inhibits the reaction [2,6-dibromobenzoquinone results in increased positive regulation of cell death], in HEK293 Cells (PMID 28885828)
- Buthionine Sulfoximine promotes the reaction [2,6-dibromobenzoquinone results in increased positive regulation of cell death], in Urinary Bladder, Tumor Cells, Cultured, Cell Line (PMID 24812012)
- Glutathione deficiency inhibits the reaction [ABCC4 protein inhibits the reaction [2,6-dibromobenzoquinone results in increased positive regulation of cell death]], in HEK293 Cells (PMID 28885828)
- Glutathione deficiency promotes the reaction [2,6-dibromobenzoquinone results in increased positive regulation of cell death], in Urinary Bladder, Tumor Cells, Cultured, Cell Line (PMID 24812012)
- Glutathione inhibits the reaction [2,6-dibromobenzoquinone results in increased positive regulation of cell death], in Urinary Bladder, Tumor Cells, Cultured, Cell Line (PMID 24812012)
- Glutathione inhibits the reaction [2,6-dibromobenzoquinone results in increased positive regulation of cell death], in HEK293 Cells (PMID 28885828)
- 2,6-dibromobenzoquinone results in increased positive regulation of reactive oxygen species biosynthetic process, in HEK293 Cells (PMID 28885828)
- ABCC4 protein inhibits the reaction [2,6-dibromobenzoquinone results in increased positive regulation of reactive oxygen species biosynthetic process], in HEK293 Cells (PMID 28885828)
